One subsystem of iEC1349_Crooks, a genome-scale metabolic model of Escherichia coli ATCC 8739: 2 reactions and 4 genes.
The model file names no subsystems; reactions are grouped by the subsystem or pathway that their identifiers have in BiGG, VMH, KEGG or MetaCyc, so a group may be only a fragment of its pathway.

1. Catalase, EC 1.11.1.21, 1.11.1.6
   2 Hydrogen peroxide => 2 H2O + O2  (cytosol)
   Genes: ECOLC_RS10215 or ECOLC_RS21940
   Rhea 20309, 20310; KEGG R00009; MetaNetX MNXR96455 Closed in the default model.

2. Superoxide dismutase, EC 1.15.1.1
   2 H+ + 2 Superoxide anion => Hydrogen peroxide + O2  (cytosol)
   Genes: ECOLC_RS22140 or ECOLC_RS10610
   Rhea 20696, 20699; KEGG R00275; MetaNetX MNXR104498 Closed in the default model.

Subsystem: ROS Detoxification